PPARD (peroxisome proliferator activated receptor delta)
Homo sapiens, CollecTRI2

Regulator class: DNA-binding transcription factor
Content: signed links from curated resources and from text mining of abstracts (ExTRI2); counts in brackets are statements of an increase or a decrease

Activated targets (225):
- ABCA1: ExTRI2 (3 up, 0 down); PMID 22729460, 23598720
- ABCA12: ExTRI2 (5 up, 0 down); PMID 19429679, 36148627, 21695021
- ABCG1: ExTRI2; PMID 20675829
- ABHD5 (abhydrolase domain containing 5, lysophosphatidic acid acyltransferase): ExTRI2; PMID 24814977
- ACADL: GEREDB; PMID 20040361
- ACOX1: ExTRI2, GEREDB (2 up, 0 down); PMID 13130515, 36260060, 29109080
- ACSL3: ExTRI2, GEREDB, NTNU Curated (6 up, 0 down); PMID 20308079, 10585473
- ACSL6: GEREDB; PMID 10585473
- ADAM10: ExTRI2 (4 up, 0 down); PMID 26661245, 36682514
- ADIPOQ: ExTRI2 (2 up, 1 down); PMID 30739791, 27053360
- ADORA2A: ExTRI2 (3 up, 0 down); PMID 37307937
- ADRB3: ExTRI2; PMID 25326526
- AGPAT3: ExTRI2 (2 up, 0 down); PMID 29284664
- AJUBA: ExTRI2; PMID 23105114
- AKT1: ExTRI2 (5 up, 1 down); PMID 30679176, 12419217, 26768366, 16581799, 24213576, 15793256, 16618765, 33424958 and 1 more
- ALDH1A1: ExTRI2 (2 up, 0 down); PMID 34203800
- ANGPTL4: ExTRI2, TRRUST, TFactS, NTNU Curated, DoRothEA_A (36 up, 6 down); PMID 15190076, 20516370, 21966511, 23208498, 26871769, 21750705, 18950674, 23716627 and 33 more
- APOA2: ExTRI2, GEREDB, NTNU Curated (7 up, 0 down); PMID 18506377
- AQP3: ExTRI2; PMID 21457357
- ASCL2: ExTRI2; PMID 16581799
- ATG5: ExTRI2; PMID 23605066
- ATG7: ExTRI2; PMID 23605066
- AXL: ExTRI2; PMID 25904803
- BCL2L1: ExTRI2, GEREDB (2 up, 0 down); PMID 18566335
- BDNF: ExTRI2 (2 up, 1 down); PMID 31038173, 24621497, 17390299, 25530507
- BECN1: ExTRI2; PMID 23605066
- BNIP3: ExTRI2; PMID 23691217
- C1QA: ExTRI2; PMID 24945405
- C1QB: ExTRI2; PMID 19838202
- CASP3: ExTRI2 (2 up, 1 down); PMID 35955783, 37148713, 33646450, 20445066
- CAT: ExTRI2, TRRUST, SIGNOR, GEREDB (17 up, 1 down); PMID 18048767, 34420848, 34649350, 25449811, 24486511, 34439471, 26111938
- CAV1: ExTRI2; PMID 23598720
- CCL20: ExTRI2 (3 up, 0 down); PMID 37572185, 30885780
- CCND1: ExTRI2 (3 up, 1 down); PMID 33424958, 26242735, 19101649, 27427494, 12622871
- CCNE1: ExTRI2 (4 up, 0 down); PMID 21704622, 18701481
- CCR2: ExTRI2; PMID 29931877
- CD300A: ExTRI2; PMID 24958459
- CD36: ExTRI2, GEREDB (3 up, 0 down); PMID 10991946, 12842194
- CDH13: ExTRI2; PMID 21331343
- CDH2 (cadherin 2): ExTRI2; PMID 32519230
- CDK1: ExTRI2; PMID 30679176
- CDK2: ExTRI2; PMID 15126355
- CDK9: ExTRI2; PMID 19351742
- CDKN1A: ExTRI2 (4 up, 1 down); PMID 16091736, 19587222, 35740104
- CDKN1B: ExTRI2; PMID 26242735, 19587222
- CERK (ceramide kinase): ExTRI2, GEREDB, NTNU Curated (5 up, 0 down); PMID 18565104, 24513118
- CERS3: ExTRI2 (3 up, 0 down); PMID 36831084
- CIDEA: ExTRI2; PMID 29351550
- CNP: ExTRI2; PMID 37904726
- CPT1A: ExTRI2, NTNU Curated (3 up, 0 down); PMID 17540403, 22479450, 18722772, 27025413, 17500064, 30573521
- CPT1B: ExTRI2, TFactS, DoRothEA_A (7 up, 1 down); PMID 21680746, 17540403, 19435887, 26253087, 30902749, 18500350, 26058865, 25784542
- CPT2: ExTRI2; PMID 15613406
- CS: ExTRI2; PMID 27738421
- CSN3: ExTRI2 (3 up, 0 down); PMID 22021335
- CTNNB1: ExTRI2; PMID 30679176, 18347139
- CTSE: ExTRI2, GEREDB (3 up, 0 down); PMID 16618765
- CTSK: ExTRI2; PMID 10713135
- CXCL3: ExTRI2 (3 up, 0 down); PMID 30885780, 34942197, 21765606
- CXCL8: ExTRI2, GEREDB, NTNU Curated (12 up, 3 down); PMID 20592029, 19395102, 21146504, 24610641, 28097239, 21843636
- CYBA: ExTRI2; PMID 22683600
- CYP24A1: ExTRI2; PMID 15890193
- CYP4Z1: ExTRI2; PMID 31163124
- DCTN6: ExTRI2 (3 up, 0 down); PMID 19587222
- DEFB103B: ExTRI2; PMID 25312644
- DEFB4A: ExTRI2; PMID 25312644
- DHFR: ExTRI2 (3 up, 0 down); PMID 31144304
- DUSP16: ExTRI2; PMID 23639976
- DYNC1H1: ExTRI2; PMID 27179975
- EDN1: ExTRI2; PMID 22683600
- EIF4G1: ExTRI2; PMID 30679176
- ELN: ExTRI2 (2 up, 1 down); PMID 25149191, 19461048, 22576330
- ELOVL4: ExTRI2 (2 up, 0 down); PMID 36831084
- ETFDH: ExTRI2; PMID 36046786
- FABP3 (fatty acid binding protein 3): ExTRI2 (3 up, 0 down); PMID 24352213, 17500064, 28166979, 12842194
- FABP4: ExTRI2, GEREDB (5 up, 0 down); PMID 10991946, 10419513, 7836471, 11069900
- FABP5: ExTRI2 (4 up, 1 down); PMID 20847935, 25147052, 19861119, 28166979, 21099311
- FABP6: ExTRI2, GEREDB, NTNU Curated (4 up, 0 down); PMID 15936983
- FADS2 (fatty acid desaturase 2): ExTRI2; PMID 24294133
- FBXO32: ExTRI2 (6 up, 0 down); PMID 33249043, 23555761, 22586590, 19850007
- FCER1G: ExTRI2; PMID 27935639
- FFAR1: ExTRI2 (2 up, 0 down); PMID 31364177
- FGF21: ExTRI2 (4 up, 2 down); PMID 33924880, 27486236, 19531592
- FLT1: ExTRI2; PMID 15126355, 21046127
- FN1: ExTRI2, GEREDB (3 up, 1 down); PMID 19538467, 28672855, 19461048
- FNDC5 (fibronectin type III domain containing 5): ExTRI2; PMID 29587291
- FOXA2: ExTRI2 (2 up, 0 down); PMID 32143325
- FOXO1 (forkhead box O1): ExTRI2, GEREDB, NTNU Curated (9 up, 1 down); PMID 18308721, 29633193, 34827089, 23555761, 27424398, 24362249, 22040534, 19850007
- G0S2: ExTRI2; PMID 34929029
- GCG: ExTRI2 (2 up, 0 down); PMID 21300064, 29065926
- GCH1: ExTRI2 (2 up, 0 down); PMID 21709207
- GDF15 (growth differentiation factor 15): ExTRI2 (3 up, 0 down); PMID 34380027
- GLP1R (glucagon like peptide 1 receptor): ExTRI2 (5 up, 0 down); PMID 27631677, 24269940, 21300064, 36051387
- GOT2: ExTRI2; PMID 16618765
- GPAM: ExTRI2, GEREDB (2 up, 0 down); PMID 20719759
- GPAT3: ExTRI2 (2 up, 0 down); PMID 20719759
- GPAT4: GEREDB; PMID 20719759
- GPD2: ExTRI2; PMID 15232616
- GPIHBP1: ExTRI2; PMID 18787041
- GPX1 (glutathione peroxidase 1): ExTRI2 (2 up, 0 down); PMID 25449811, 24486511
- GSK3B: ExTRI2 (2 up, 0 down); PMID 33249043, 33424958
- HBEGF: ExTRI2, NTNU Curated (3 up, 0 down); PMID 17637826
- HIF1A: ExTRI2; PMID 19351742
- HMOX1: ExTRI2, NTNU Curated (5 up, 0 down); PMID 19903700, 30046379, 23779049, 20056727, 37511356, 27185859
- HSPA5: ExTRI2; PMID 27789312
- HYOU1: ExTRI2; PMID 29737637
- ICAM1: ExTRI2 (5 up, 0 down); PMID 27547125
- IFNB1: ExTRI2; PMID 28555083
- IL10: ExTRI2 (2 up, 1 down); PMID 25753425, 20406305, 37291146, 28555083
- IL1B: ExTRI2 (3 up, 2 down); PMID 29408825, 26204499, 24890166, 33790957, 26322419, 22387176
- IL1RN: ExTRI2 (4 up, 3 down); PMID 20221783, 15751073, 34632302, 20410836
- ILK: ExTRI2, GEREDB (4 up, 1 down); PMID 14748722, 19935699, 16581799, 12862494, 12419217, 31008686, 16618765
- INSIG1: ExTRI2, GEREDB, NTNU Curated (8 up, 0 down); PMID 18627005, 18980294
- ITGAL: ExTRI2; PMID 21940900
- IVL: ExTRI2; PMID 21307344
- KDR: ExTRI2 (2 up, 2 down); PMID 21046127, 25406289, 22464549
- KIT: ExTRI2; PMID 31842402
- LDHA: ExTRI2; PMID 22135324
- LDHB: ExTRI2 (2 up, 0 down); PMID 22135324
- LDLR: ExTRI2 (3 up, 0 down); PMID 26443862
- LIN28A (lin-28 RNA binding posttranscriptional regulator A): ExTRI2 (3 up, 0 down); PMID 32697599
- LIPE: ExTRI2; PMID 19074989, 29109080
- LPAR1: ExTRI2 (2 up, 0 down); PMID 27266389
- LPCAT3: ExTRI2 (4 up, 0 down); PMID 27913621
- LPIN2: ExTRI2, NTNU Curated (3 up, 0 down); PMID 19805517
- LRG1 (leucine rich alpha-2-glycoprotein 1): ExTRI2; PMID 29619245, 31830829
- MAFA: NTNU Curated; PMID 22466807
- MAP1LC3A: ExTRI2; PMID 23605066
- MAT2A: ExTRI2, NTNU Curated (4 up, 0 down); PMID 22271545
- MBP: ExTRI2; PMID 11241737, 37904726
- MEF2A: ExTRI2; PMID 28467933
- MERTK: ExTRI2; PMID 25904803
- MIR100: ExTRI2 (2 up, 0 down); PMID 25857370
- MIR206: ExTRI2; PMID 30982495
- MKI67 (marker of proliferation Ki-67): ExTRI2; PMID 19101649
- MMP13: ExTRI2; PMID 33790957
- MSR1: ExTRI2; PMID 26821916
- MUC1: NTNU Curated; PMID 15572671
- MYOCD: ExTRI2; PMID 28327554
- NAMPT: ExTRI2, NTNU Curated (2 up, 0 down); PMID 24930994
- NANOG: ExTRI2; PMID 31239272
- NCAM1: ExTRI2; PMID 15829700
- NFATC3: ExTRI2; PMID 19351742
- NFE2L2: ExTRI2 (2 up, 2 down); PMID 25728706, 27185859, 35093536
- NOS3 (nitric oxide synthase 3): ExTRI2 (2 up, 0 down); PMID 37587757, 22982594, 28067284
- NOX1: ExTRI2; PMID 27179975
- NRF1: ExTRI2 (4 up, 0 down); PMID 27736732, 28467933, 35093536, 27738421
- NSFL1C (NSFL1 cofactor): ExTRI2; PMID 27179975
- PCK1: NTNU Curated; PMID 11728630
- PCNA: ExTRI2; PMID 26431381
- PDGFB: ExTRI2; PMID 31842402
- PDGFRB: ExTRI2 (2 up, 0 down); PMID 30679176, 31842402
- PDK1: ExTRI2 (6 up, 0 down); PMID 12419217, 20042001, 17988538, 33424958, 23105114, 18566335, 18349831
- PDK2: ExTRI2; PMID 17669420, 33251681
- PDK4 (pyruvate dehydrogenase kinase 4): ExTRI2, TRRUST, GEREDB, NTNU Curated (22 up, 1 down); PMID 15955060, 19928766, 18308721, 21750705, 23842279, 17669420, 27697477, 19435887 and 22 more
- PDPK1: ExTRI2, GEREDB; PMID 14748722, 16581799, 18349831
- PLIN1: ExTRI2; PMID 37463952
- PLIN2: ExTRI2, NTNU Curated (17 up, 0 down); PMID 20516370, 21750705, 26871769, 18037904, 28067284, 21680746, 31871304, 36228705 and 11 more
- PLIN4: ExTRI2; PMID 23606724
- PLIN5: ExTRI2, NTNU Curated (2 up, 0 down); PMID 23606724, 31384284
- PLTP: ExTRI2 (2 up, 0 down); PMID 25662586
- PNPLA2: ExTRI2, NTNU Curated (3 up, 0 down); PMID 16467150, 24814977, 29109080
- POU5F1: ExTRI2; PMID 26431381
- PPARG: ExTRI2, GEREDB (10 up, 5 down); PMID 20097210, 20176998, 10991946, 10419513, 25279796, 18543250, 10926831, 11867749 and 5 more
- PPARGC1A (PPARG coactivator 1 alpha): ExTRI2, GEREDB, NTNU Curated (23 up, 1 down); PMID 17275789, 18509063, 17084713, 36260060, 24362249, 27424398, 19595695, 32121211 and 7 more
- PPARGC1B: ExTRI2; PMID 27738421
- PPP3CA: ExTRI2; PMID 19351742
- PRKAA2: ExTRI2 (2 up, 0 down); PMID 21798999, 36260060
- PRKAB1: ExTRI2 (2 up, 0 down); PMID 25063273, 17500064
- PTGER4: ExTRI2, GEREDB, NTNU Curated (9 up, 1 down); PMID 19347285, 16061473, 21882370
- PTGS2 (prostaglandin-endoperoxide synthase 2): ExTRI2, GEREDB, NTNU Curated (24 up, 8 down); PMID 12901877, 17178883, 18566335, 16966336, 17693664, 32238697, 35888719, 20221637 and 12 more
- PTK2B: ExTRI2; PMID 15793256
- RAB9A: ExTRI2, GEREDB (2 up, 0 down); PMID 19439761
- RASGRP1: ExTRI2; PMID 24213576
- RELA: ExTRI2, TFactS (2 up, 1 down); PMID 29416623, 37833850, 23646170
- RGS4: ExTRI2, GEREDB (3 up, 0 down); PMID 18337495, 21825230
- RGS5: ExTRI2, GEREDB, NTNU Curated (4 up, 1 down); PMID 18337495, 22962432, 21825230, 27189971, 23752977
- RUNX2: ExTRI2; PMID 26849833
- S100A4: ExTRI2 (2 up, 0 down); PMID 37783154
- SAT1: ExTRI2, HTRI, TRRUST, DoRothEA_A (3 up, 0 down); PMID 14506281
- SCARB2: ExTRI2, GEREDB (2 up, 0 down); PMID 19439761
- SCN5A: ExTRI2 (3 up, 0 down); PMID 25017107
- SELE: ExTRI2; PMID 18048767
- SELL: ExTRI2; PMID 21940900
- SERPINE1: ExTRI2, TFactS; PMID 24352213
- SGMS2: ExTRI2; PMID 27278004
- SIRT1: ExTRI2, NTNU Curated (20 up, 2 down); PMID 20160399, 35740104, 35888719, 29312829, 23000914, 27573670, 27422605, 28614912 and 4 more
- SIRT4: ExTRI2; PMID 31744516
- SKI: ExTRI2, NTNU Curated (3 up, 0 down); PMID 23052247
- SLC1A5: ExTRI2 (3 up, 0 down); PMID 28419191, 31150647
- SLC25A20: ExTRI2, SIGNOR (6 up, 0 down); PMID 19577614, 32760285
- SLC27A1: ExTRI2, NTNU Curated; PMID 9933587, 6552708
- SLC2A1: ExTRI2, GEREDB (5 up, 1 down); PMID 20107107, 28419191, 21655215, 31150647, 34270958
- SLC2A4: ExTRI2, NTNU Curated (7 up, 0 down); PMID 18037994, 30888859, 26449747, 27345255, 22135324
- SLC9A1: ExTRI2 (2 up, 0 down); PMID 25017107
- SNAI1: ExTRI2 (4 up, 0 down); PMID 25520859
- SOCS1: ExTRI2 (3 up, 0 down); PMID 31063584
- SOD1: ExTRI2, TRRUST, SIGNOR, GEREDB (5 up, 0 down); PMID 18048767, 20075336
- SOD2: ExTRI2, GEREDB (2 up, 0 down); PMID 20075336, 35389955
- SOX9: ExTRI2 (4 up, 0 down); PMID 31796534
- SRC: ExTRI2 (3 up, 0 down); PMID 24203162, 26287030
- ST3GAL5: ExTRI2 (2 up, 0 down); PMID 19805517
- ST8SIA4: ExTRI2; PMID 15829700
- TGFB1: ExTRI2, CytReg, NTNU Curated (11 up, 0 down); PMID 18007025, 19538467, 19461048, 26481780
- TGM1: ExTRI2; PMID 11348458
- TIMP1: ExTRI2, TRRUST (3 up, 0 down); PMID 17511960, 19461048
- TIMP2 (TIMP metallopeptidase inhibitor 2): ExTRI2; PMID 24698256
- TIMP3: ExTRI2 (2 up, 0 down); PMID 24698256, 19461048
- TNFRSF11B: ExTRI2 (2 up, 0 down); PMID 23542786
- TNNI3: ExTRI2; PMID 23701913
- TRIM63: ExTRI2 (4 up, 0 down); PMID 33249043, 23555761
- TSLP: ExTRI2; PMID 21146504
- TWIST1: ExTRI2, GEREDB (2 up, 0 down); PMID 19345188, 31383001
- TXN: ExTRI2, TRRUST, SIGNOR, GEREDB (5 up, 0 down); PMID 18048767
- TXNIP (thioredoxin interacting protein): ExTRI2 (3 up, 1 down); PMID 25754218, 28070626, 33034416
- UCP1: ExTRI2, GEREDB (2 up, 1 down); PMID 14677574, 35738051, 29351550
- UCP2: ExTRI2 (8 up, 1 down); PMID 19700678, 24352213, 11278377, 27179975, 36142731, 18500350, 14677574, 17543901 and 2 more
- UCP3: ExTRI2, NTNU Curated (15 up, 1 down); PMID 12843208, 31228206, 11564673, 21680746, 10567719, 17389766, 30938015, 16857752 and 8 more
- UGCG: ExTRI2 (3 up, 0 down); PMID 36831084
- VDR: ExTRI2 (2 up, 0 down); PMID 32900990, 15890193
- VEGFA: ExTRI2, GEREDB, NTNU Curated (25 up, 5 down); PMID 19436036, 17693664, 23049921, 23086933, 34712608, 23807031, 17148604, 30170078 and 11 more
- VEGFC (vascular endothelial growth factor C): ExTRI2 (2 up, 0 down); PMID 25450396
- WFIKKN2: ExTRI2; PMID 22362769
- YWHAB (tyrosine 3-monooxygenase/tryptophan 5-monooxygenase activation protein beta): ExTRI2 (3 up, 0 down); PMID 16645156
- YWHAE: ExTRI2, TFactS, GEREDB, NTNU Curated (14 up, 0 down); PMID 20100814, 18678619, 17303761, 17409426, 19347284, 20862376
- YWHAQ: ExTRI2; PMID 16645156

Repressed targets (113):
- ARG2 (arginase 2): ExTRI2; PMID 15001574
- APP (amyloid beta precursor protein): ExTRI2; PMID 25592770
- MAPK1 (mitogen-activated protein kinase 1): ExTRI2 (2 up, 1 down); PMID 24213576, 15632134, 26242735
- PLA2G2A (phospholipase A2 group IIA): ExTRI2, NTNU Curated (0 up, 2 down); PMID 17908795, 20670373
- FCGR2B (Fc gamma receptor IIb): ExTRI2; PMID 25934804
- CTSD (cathepsin D): ExTRI2; PMID 23078396
- AGER (advanced glycosylation end-product specific receptor): ExTRI2 (0 up, 4 down); PMID 21458563, 23507144, 29065926
- APOE (apolipoprotein E): ExTRI2, NTNU Curated (0 up, 2 down); PMID 11557774
- CCND2 (cyclin D2): ExTRI2; PMID 26242735
- EPHB1 (EPH receptor B1): ExTRI2; PMID 34664679
- MIR25 (microRNA 25): ExTRI2; PMID 22692056
- GFAP (glial fibrillary acidic protein): ExTRI2; PMID 23507144
- LPL (lipoprotein lipase): ExTRI2, TRRUST, TFactS, DoRothEA_A (4 up, 6 down); PMID 10634806, 10818235, 20190170, 23023367, 22820186, 25597500, 15001574, 23056264
- CHP1 (calcineurin like EF-hand protein 1): ExTRI2 (0 up, 3 down); PMID 24486703
- APOB (apolipoprotein B): ExTRI2, GEREDB (0 up, 3 down); PMID 16542871, 15001574
- FASN (fatty acid synthase): ExTRI2, GEREDB (0 up, 2 down); PMID 18627005
- NFKBIA (NFKB inhibitor alpha): ExTRI2 (1 up, 1 down); PMID 37833850, 23646170
- CEBPA (CCAAT enhancer binding protein alpha): ExTRI2, GEREDB (0 up, 3 down); PMID 19347285, 20097210, 37511356
- NPC1L1 (NPC1 like intracellular cholesterol transporter 1): ExTRI2, NTNU Curated (2 up, 6 down); PMID 22729460, 17114806, 20169010, 26577021, 15604518
- PKLR (pyruvate kinase L/R): ExTRI2; PMID 20009009
- CRP (C-reactive protein): ExTRI2 (1 up, 1 down); PMID 26884762, 24378001
- FA2H (fatty acid 2-hydroxylase): ExTRI2; PMID 35370244
- FLG (filaggrin): ExTRI2; PMID 17713572, 19236478
- SMAD3 (SMAD family member 3): ExTRI2 (1 up, 1 down); PMID 19461048, 18007025
- VCAM1 (vascular cell adhesion molecule 1): ExTRI2, GEREDB (1 up, 5 down); PMID 16115476, 11821020, 26964143, 18048767
- CREB1 (cAMP responsive element binding protein 1): ExTRI2; PMID 29633193
- SPP1 (secreted phosphoprotein 1): ExTRI2 (0 up, 2 down); PMID 21270242, 24069449
- ADAMTS1 (ADAM metallopeptidase with thrombospondin type 1 motif 1): ExTRI2 (2 up, 1 down); PMID 29212212
- IL12B (interleukin 12B): ExTRI2 (0 up, 2 down); PMID 20624891, 21192919
- ELK1 (ETS transcription factor ELK1): ExTRI2; PMID 34664679
- STAT3 (signal transducer and activator of transcription 3): ExTRI2 (1 up, 4 down); PMID 17461989, 33318871, 27519769, 22179221, 21617181
- NPPB (natriuretic peptide B): ExTRI2; PMID 34439471
- NPPA (natriuretic peptide A): ExTRI2 (0 up, 2 down); PMID 15721863, 34439471
- CYP7A1 (cytochrome P450 family 7 subfamily A member 1): ExTRI2 (0 up, 3 down); PMID 35605662
- SREBF1 (sterol regulatory element binding transcription factor 1): ExTRI2, GEREDB (0 up, 4 down); PMID 15793256, 18627005
- CDH1 (cadherin 1): ExTRI2; PMID 25520859
- SOX6 (SRY-box transcription factor 6): ExTRI2; PMID 27199002
- BCL6 (BCL6 transcription repressor): ExTRI2 (1 up, 1 down); PMID 18337495, 23049957
- SCD (stearoyl-CoA desaturase): ExTRI2 (1 up, 2 down); PMID 25575964, 32630668
- MFN2 (mitofusin 2): ExTRI2, NTNU Curated (3 up, 1 down); PMID 19265701, 27315062
- MMP2 (matrix metallopeptidase 2): ExTRI2 (4 up, 10 down); PMID 25116733, 25828396, 36942453, 26403493, 25149191, 33790957, 24698256, 26431381
- GYS2 (glycogen synthase 2): ExTRI2, GEREDB, NTNU Curated (1 up, 1 down); PMID 17437057
- SERPINA3 (serpin family A member 3): ExTRI2, GEREDB, NTNU Curated (2 up, 2 down); PMID 17461989
- TNC (tenascin C): ExTRI2; PMID 37175437
- IL12A (interleukin 12A): ExTRI2; PMID 21192919
- NPHS1 (NPHS1 adhesion molecule, nephrin): ExTRI2; PMID 22892126
- IFNG (interferon gamma): ExTRI2 (0 up, 4 down); PMID 16094319, 20624891, 17404849, 21192919
- CD274 (CD274 molecule): ExTRI2 (0 up, 2 down); PMID 25934804, 20846954
- NPY (neuropeptide Y): ExTRI2; PMID 16094319
- IL17A (interleukin 17A): ExTRI2, GEREDB (0 up, 2 down); PMID 20406305, 21192919
- F3 (coagulation factor III, tissue factor): ExTRI2, GEREDB (0 up, 3 down); PMID 17724132
- HMGB1 (high mobility group box 1): ExTRI2 (0 up, 2 down); PMID 29312829
- GPT (glutamic--pyruvic transaminase): ExTRI2 (0 up, 2 down); PMID 18038451, 18622026
- IL4 (interleukin 4): ExTRI2; PMID 20406305
- APOA4 (apolipoprotein A4): ExTRI2; PMID 20009009
- GJA1 (gap junction protein alpha 1): ExTRI2 (1 up, 1 down); PMID 30679176, 28097239, 37175437
- APOM (apolipoprotein M): ExTRI2, GEREDB (0 up, 4 down); PMID 16542871, 24508264
- HSD11B2 (hydroxysteroid 11-beta dehydrogenase 2): ExTRI2, TRRUST, SIGNOR, GEREDB, NTNU Curated (0 up, 12 down); PMID 15591138, 24169559, 18061258
- CNR1 (cannabinoid receptor 1): ExTRI2, GEREDB (0 up, 3 down); PMID 17223076
- ACACA (acetyl-CoA carboxylase alpha): GEREDB; PMID 18627005
- CCL4 (C-C motif chemokine ligand 4): ExTRI2; PMID 24698256
- NOX4 (NADPH oxidase 4): ExTRI2 (0 up, 4 down); PMID 26403493, 30046379
- PCSK9 (proprotein convertase subtilisin/kexin type 9): ExTRI2; PMID 20009009
- SOX2 (SRY-box transcription factor 2): ExTRI2; PMID 25852474, 27996177
- MMP1 (matrix metallopeptidase 1): ExTRI2 (0 up, 5 down); PMID 23639976
- ACTG2 (actin gamma 2, smooth muscle): GEREDB; PMID 17543901
- SLC5A2 (solute carrier family 5 member 2): ExTRI2; PMID 30227329, 27053360
- ZYX (zyxin): ExTRI2; PMID 20066433
- NGF (nerve growth factor): ExTRI2; PMID 16094319
- MSTN (myostatin): ExTRI2; PMID 25279796, 27371567, 22362769
- INSR (insulin receptor): ExTRI2 (1 up, 1 down); PMID 30739791
- CLDN11 (claudin 11): ExTRI2; PMID 26242735
- ANGPTL3 (angiopoietin like 3): ExTRI2, GEREDB, NTNU Curated (0 up, 6 down); PMID 16806672
- SGK1 (serum/glucocorticoid regulated kinase 1): ExTRI2 (0 up, 4 down); PMID 33083492
- MMP9 (matrix metallopeptidase 9): ExTRI2, GEREDB, NTNU Curated (5 up, 8 down); PMID 12419217, 21496113, 21205987, 25828396, 26628385, 21920965
- TBX21 (T-box transcription factor 21): ExTRI2; PMID 20624891
- SIK1 (salt inducible kinase 1): ExTRI2; PMID 33083492
- ANG (angiogenin): ExTRI2, TRRUST (0 up, 2 down); PMID 17511960
- IL6 (interleukin 6): ExTRI2, GEREDB (6 up, 10 down); PMID 19395102, 25713055, 26204499, 24890166, 18443198, 30391747, 20846954, 33790957 and 5 more
- BAX (BCL2 associated X, apoptosis regulator): ExTRI2; PMID 37148713, 25828396
- BACE1 (beta-secretase 1): ExTRI2 (0 up, 8 down); PMID 31063584, 23507144
- PTK2 (protein tyrosine kinase 2): ExTRI2, GEREDB (0 up, 2 down); PMID 19224536
- CTSB (cathepsin B): ExTRI2; PMID 23078396
- INS (insulin): ExTRI2, GEREDB (1 up, 1 down); PMID 15793256, 22792088
- IHH (Indian hedgehog signaling molecule): ExTRI2, GEREDB (0 up, 2 down); PMID 16890607
- ACTA1 (actin alpha 1, skeletal muscle): ExTRI2 (4 up, 1 down); PMID 26481780, 17543901
- BCL2 (BCL2 apoptosis regulator): ExTRI2, GEREDB (3 up, 3 down); PMID 20445066, 37148713, 25828396, 25527525
- SOCS3 (suppressor of cytokine signaling 3): ExTRI2 (0 up, 3 down); PMID 21617181, 21047550, 31273781, 33318871
- MIR32 (microRNA 32): ExTRI2; PMID 28166979
- ERO1A (endoplasmic reticulum oxidoreductase 1 alpha): ExTRI2; PMID 34712608
- VLDLR (very low density lipoprotein receptor): ExTRI2 (4 up, 4 down); PMID 30987865, 25857370, 29289645, 20009009
- KCNJ8 (potassium inwardly rectifying channel subfamily J member 8): ExTRI2; PMID 23500542
- HRAS (HRas proto-oncogene, GTPase): ExTRI2; PMID 22473992
- FBP1 (fructose-bisphosphatase 1): ExTRI2; PMID 20009009
- LIPG (lipase G, endothelial type): ExTRI2; PMID 20009009
- CLIC4 (CLIC family member 4): ExTRI2; PMID 17380536
- TNF (tumor necrosis factor): ExTRI2 (6 up, 12 down); PMID 16698033, 31919912, 27427494, 24890166, 20709805, 21146504, 18622026, 33790957 and 7 more
- THBS1 (thrombospondin 1): ExTRI2 (1 up, 7 down); PMID 29408825, 29212212
- WT1 (WT1 transcription factor): ExTRI2, NTNU Curated (0 up, 5 down); PMID 20066433
- MAPK14 (mitogen-activated protein kinase 14): ExTRI2 (0 up, 2 down); PMID 25732738, 26322419
- NOS2 (nitric oxide synthase 2): ExTRI2, GEREDB (1 up, 2 down); PMID 17620284, 24698256, 33808880
- NQO1 (NAD(P)H quinone dehydrogenase 1): ExTRI2 (2 up, 1 down); PMID 25728706, 35093536
- PTEN (phosphatase and tensin homolog): ExTRI2 (6 up, 5 down); PMID 22072715, 22335598, 18390835, 18566335, 23943160, 33424958, 17543901
- CTSL (cathepsin L): ExTRI2; PMID 23078396
- CCL2 (C-C motif chemokine ligand 2): ExTRI2, GEREDB (3 up, 5 down); PMID 18007025, 26204499, 29931877, 21270242, 24698256, 11821020, 21862691
- TNFRSF12A (TNF receptor superfamily member 12A): ExTRI2; PMID 18622026
- IDO1 (indoleamine 2,3-dioxygenase 1): ExTRI2; PMID 25934804
- PPARA (peroxisome proliferator activated receptor alpha): ExTRI2, GEREDB, NTNU Curated (4 up, 8 down); PMID 19483106, 16288226, 18445701, 11867749, 18543250, 26604919, 19595695, 37173315 and 6 more
- CYBB (cytochrome b-245 beta chain): ExTRI2 (1 up, 3 down); PMID 34019979, 29388693, 27179975, 30046379
- IL23A (interleukin 23 subunit alpha): ExTRI2; PMID 20406305
- LEP (leptin): ExTRI2, NTNU Curated (0 up, 2 down); PMID 21598253, 10753628
- NES (nestin): ExTRI2; PMID 20066433
- MYOD1 (myogenic differentiation 1): ExTRI2, GEREDB (0 up, 2 down); PMID 12878168

Targets with no sign in the literature, given a positive sign by the database's default rules (50):
- CISD2 (CDGSH iron sulfur domain 2): ExTRI2; PMID 33062068
- NRIP1 (nuclear receptor interacting protein 1): TFactS
- CYP1A1 (cytochrome P450 family 1 subfamily A member 1): ExTRI2, NTNU Curated; PMID 24639079
- PLA2G4A (phospholipase A2 group IVA): ExTRI2; PMID 20670373
- PDK3 (pyruvate dehydrogenase kinase 3): ExTRI2; PMID 17669420
- HNF4A (hepatocyte nuclear factor 4 alpha): ExTRI2; PMID 18347139
- ACO1 (aconitase 1): ExTRI2; PMID 35624674
- ACSL4 (acyl-CoA synthetase long chain family member 4): ExTRI2; PMID 30721098
- CLDN1 (claudin 1): ExTRI2; PMID 25406289
- TEK (TEK receptor tyrosine kinase): ExTRI2; PMID 21046127
- CDKN1C (cyclin dependent kinase inhibitor 1C): ExTRI2; PMID 17641685
- ANGPT1 (angiopoietin 1): GEREDB; PMID 19962446
- PLP1 (proteolipid protein 1): ExTRI2, NTNU Curated; PMID 22879602, 11241737
- STC1 (stanniocalcin 1): ExTRI2; PMID 28097239
- CALR (calreticulin): NTNU Curated; PMID 20107107
- PRKCA (protein kinase C alpha): ExTRI2; PMID 15632134
- GADD45A (growth arrest and DNA damage inducible alpha): TFactS
- SPARC (secreted protein acidic and cysteine rich): ExTRI2; PMID 28097239
- NRP1 (neuropilin 1): ExTRI2; PMID 21046127
- GADD45B (growth arrest and DNA damage inducible beta): TFactS
- CORO1A (coronin 1A): ExTRI2; PMID 17641685
- CRYBA1 (crystallin beta A1): GEREDB; PMID 17931883
- UBC (ubiquitin C): ExTRI2, GEREDB; PMID 15033975, 15632134
- MTOR (mechanistic target of rapamycin kinase): ExTRI2; PMID 33249043
- TFAP2A (transcription factor AP-2 alpha): ExTRI2; PMID 26227398
- SMS (spermine synthase): ExTRI2; PMID 27278004
- TP53 (tumor protein p53): ExTRI2; PMID 35740104
- FABP1 (fatty acid binding protein 1): ExTRI2; PMID 18797151, 11284737
- ASCL1 (achaete-scute family bHLH transcription factor 1): ExTRI2; PMID 35472635
- NCOR2 (nuclear receptor corepressor 2): TFactS
- MDK (midkine): ExTRI2; PMID 15632134
- MED1 (mediator complex subunit 1): TFactS
- NTRK2 (neurotrophic receptor tyrosine kinase 2): ExTRI2; PMID 17390299
- IRS1 (insulin receptor substrate 1): ExTRI2; PMID 25728751
- SEMA6B (semaphorin 6B): ExTRI2; PMID 16525649
- MOG (myelin oligodendrocyte glycoprotein): ExTRI2, NTNU Curated; PMID 22879602
- RBP2 (retinol binding protein 2): ExTRI2; PMID 18797151
- SNCG (synuclein gamma): ExTRI2; PMID 28097239
- CEBPB (CCAAT enhancer binding protein beta): ExTRI2, GEREDB; PMID 16061473, 17303761
- KLK15 (kallikrein related peptidase 15): ExTRI2; PMID 18797151
- ACSL1 (acyl-CoA synthetase long chain family member 1): ExTRI2; PMID 30902749, 25784542
- RAF1 (Raf-1 proto-oncogene, serine/threonine kinase): ExTRI2; PMID 15632134
- MYC (MYC proto-oncogene, bHLH transcription factor): ExTRI2; PMID 30204243, 12622871
- PDX1 (pancreatic and duodenal homeobox 1): ExTRI2; PMID 25855963
- RGN (regucalcin): ExTRI2; PMID 35740104
- SLC40A1 (solute carrier family 40 member 1): ExTRI2; PMID 35624674
- LIPA (lipase A, lysosomal acid type): TFactS
- NCOA1 (nuclear receptor coactivator 1): TFactS
- VIM (vimentin): ExTRI2; PMID 28097239
- NCOA2 (nuclear receptor coactivator 2): TFactS
